Arsenic (part 17 of 41)
Homo sapiens, Comparative Toxicogenomics Database, MeSH D001151

- [sodium arsenate results in increased abundance of Arsenic] which results in increased expression of HSPA1B mRNA (PMID 32525701)
- [sodium arsenate results in increased abundance of Arsenic] which results in decreased expression of HSPA2 mRNA (PMID 32525701)
- [sodium arsenite results in increased abundance of Arsenic] which results in increased expression of HSPA4 mRNA (PMID 39836092)
- [arsenic trichloride results in increased abundance of Arsenic] which results in decreased expression of HSPA5 mRNA (PMID 35809665)
- [Copper co-treated with [arsenic trichloride results in increased abundance of Arsenic]] results in decreased expression of HSPA5 mRNA (PMID 35809665)
- [[sodium arsenite results in increased abundance of Arsenic] co-treated with [manganese chloride results in increased abundance of Manganese]] results in increased expression of HSPA9 mRNA (PMID 39836092)
- [sodium arsenite results in increased abundance of Arsenic] which results in increased expression of HSPA9 mRNA (PMID 39836092)
- [sodium arsenite results in increased abundance of Arsenic] which results in increased expression of HSPB1 mRNA (PMID 39836092)
- [sodium arsenate results in increased abundance of Arsenic] which results in decreased expression of HSPB1P1 mRNA (PMID 32525701)
- [sodium arsenate results in increased abundance of Arsenic] which results in decreased expression of HSPB8 mRNA (PMID 32525701)
- [[sodium arsenite results in increased abundance of Arsenic] co-treated with [manganese chloride results in increased abundance of Manganese]] results in decreased expression of HSPBAP1 mRNA (PMID 39836092)
- [sodium arsenite results in increased abundance of Arsenic] which results in decreased expression of HSPBAP1 mRNA (PMID 39836092)
- [[sodium arsenite results in increased abundance of Arsenic] co-treated with [manganese chloride results in increased abundance of Manganese]] results in increased expression of HSPD1 mRNA (PMID 39836092)
- [[sodium arsenite results in increased abundance of Arsenic] co-treated with [manganese chloride results in increased abundance of Manganese]] results in increased expression of HSPE1 mRNA (PMID 39836092)
- [sodium arsenite results in increased abundance of Arsenic] which results in increased expression of HSPE1 mRNA (PMID 39836092)
- [[sodium arsenite results in increased abundance of Arsenic] co-treated with [manganese chloride results in increased abundance of Manganese]] results in decreased expression of HSPG2 mRNA (PMID 39836092)
- [sodium arsenite results in increased abundance of Arsenic] which results in decreased expression of HSPG2 mRNA (PMID 39836092)
- [arsenic trichloride results in increased abundance of Arsenic] which results in increased expression of HSPH1 mRNA (PMID 35809665)
- [Copper co-treated with [arsenic trichloride results in increased abundance of Arsenic]] results in increased expression of HSPH1 mRNA (PMID 35809665)
- [[sodium arsenite results in increased abundance of Arsenic] co-treated with [manganese chloride results in increased abundance of Manganese]] results in increased expression of HSPH1 mRNA (PMID 39836092)
- [sodium arsenite results in increased abundance of Arsenic] which results in increased expression of HSPH1 mRNA (PMID 39836092)
- [[sodium arsenite results in increased abundance of Arsenic] co-treated with [manganese chloride results in increased abundance of Manganese]] results in decreased expression of HTR1D mRNA (PMID 39836092)
- [Arsenic co-treated with WT161] results in increased expression of HTRA1 mRNA (PMID 36861143)
- [Arsenic co-treated with WT161] results in increased expression of HTRA1 protein (PMID 36861143)
- Arsenic inhibits the reaction [Arsenic results in decreased expression of HTRA1 protein] (PMID 36861143)
- Arsenic inhibits the reaction [Decitabine results in increased expression of HTRA1 mRNA] (PMID 36861143)
- Arsenic inhibits the reaction [Gefitinib results in increased expression of HTRA1 mRNA] (PMID 36861143)
- Arsenic inhibits the reaction [tirbanibulin results in increased expression of HTRA1 mRNA] (PMID 36861143)
- Arsenic promotes the reaction [4-(5-(cyclopropylcarbamoyl)-2-methylphenylamino)-5-methyl-N-propylpyrrolo(1,2-f)(1,2,4)triazine-6-carboxamide results in decreased expression of HTRA1 mRNA] (PMID 36861143)
- HTRA1 protein inhibits the reaction [Arsenic results in increased expression of VIM protein] (PMID 36861143)
- [sodium arsenite results in increased abundance of Arsenic] which results in increased expression of HTRA3 mRNA (PMID 39836092)
- [arsenic trichloride results in increased abundance of Arsenic] which results in decreased expression of HTRA4 mRNA (PMID 35625704)
- [sodium arsenite results in increased abundance of Arsenic] which results in decreased expression of HTT mRNA (PMID 39836092)
- [sodium arsenite results in increased abundance of Arsenic] which results in decreased expression of HUWE1 mRNA (PMID 39836092)
- [sodium arsenite results in increased abundance of Arsenic] which results in increased expression of HYCC1 mRNA (PMID 39836092)
- [[sodium arsenite results in increased abundance of Arsenic] co-treated with [manganese chloride results in increased abundance of Manganese]] results in increased expression of HYI mRNA (PMID 39836092)
- [sodium arsenite results in increased abundance of Arsenic] which results in increased expression of HYI mRNA (PMID 39836092)
- [sodium arsenite results in increased abundance of Arsenic] which results in increased expression of HYOU1 mRNA (PMID 39836092)
- [[sodium arsenite results in increased abundance of Arsenic] co-treated with [manganese chloride results in increased abundance of Manganese]] results in increased expression of HYPK mRNA (PMID 39836092)
- [sodium arsenite results in increased abundance of Arsenic] which results in increased expression of HYPK mRNA (PMID 39836092)
- [[sodium arsenite results in increased abundance of Arsenic] co-treated with [manganese chloride results in increased abundance of Manganese]] results in decreased expression of ICA1L mRNA (PMID 39836092)
- [Arsenic results in increased expression of and results in increased secretion of MMP9 protein] which results in increased expression of ICAM1 protein (PMID 26637202)
- [[sodium arsenite results in increased abundance of Arsenic] co-treated with [manganese chloride results in increased abundance of Manganese]] results in increased expression of ICAM1 mRNA (PMID 39836092)
- [sodium arsenite results in increased abundance of Arsenic] which results in increased expression of ICAM1 mRNA (PMID 36669534, 39836092)
- [Arsenic results in increased abundance of Arsenicals] which affects the expression of ICAM5 mRNA (PMID 28793237)
- [Arsenic results in increased abundance of Cacodylic Acid] which affects the expression of ICAM5 mRNA (PMID 28793237)
- [[sodium arsenite results in increased abundance of Arsenic] co-treated with [manganese chloride results in increased abundance of Manganese]] results in decreased expression of ICE2 mRNA (PMID 39836092)
- [sodium arsenite results in increased abundance of Arsenic] which results in decreased expression of ICMT mRNA (PMID 39836092)
- [[sodium arsenite results in increased abundance of Arsenic] co-treated with [manganese chloride results in increased abundance of Manganese]] results in decreased expression of ID1 mRNA (PMID 39836092)
- [sodium arsenite results in increased abundance of Arsenic] which results in decreased expression of ID1 mRNA (PMID 39836092)
- [sodium arsenate results in increased abundance of Arsenic] which results in decreased expression of ID2 mRNA (PMID 32525701)
- [[sodium arsenite results in increased abundance of Arsenic] co-treated with [manganese chloride results in increased abundance of Manganese]] results in decreased expression of ID2 mRNA (PMID 39836092)
- [sodium arsenite results in increased abundance of Arsenic] which results in decreased expression of ID2 mRNA (PMID 39836092)
- [sodium arsenate results in increased abundance of Arsenic] which results in decreased expression of IDE mRNA (PMID 32525701)
- [[sodium arsenite results in increased abundance of Arsenic] co-treated with [manganese chloride results in increased abundance of Manganese]] results in decreased expression of IDH1 mRNA (PMID 39836092)
- [sodium arsenite results in increased abundance of Arsenic] which results in decreased expression of IDH1 mRNA (PMID 39836092)
- [sodium arsenite results in increased abundance of Arsenic] which results in decreased expression of IDH2 mRNA (PMID 39836092)
- [[sodium arsenite results in increased abundance of Arsenic] co-treated with [manganese chloride results in increased abundance of Manganese]] results in increased expression of IDH3A mRNA (PMID 39836092)
- [sodium arsenite results in increased abundance of Arsenic] which results in increased expression of IDH3A mRNA (PMID 39836092)
- [[sodium arsenite results in increased abundance of Arsenic] co-treated with [manganese chloride results in increased abundance of Manganese]] results in decreased expression of IDI1 mRNA (PMID 39836092)
- [sodium arsenite results in increased abundance of Arsenic] which results in decreased expression of IDI1 mRNA (PMID 39836092)
- [sodium arsenate results in increased abundance of Arsenic] which results in decreased expression of IDNK mRNA (PMID 32525701)
- [sodium arsenate results in increased abundance of Arsenic] which results in decreased expression of IFFO2 mRNA (PMID 32525701)
- [sodium arsenite results in increased abundance of Arsenic] which results in increased expression of IFIT5 mRNA (PMID 39836092)
- IFITM2 mRNA results in decreased susceptibility to Arsenic (PMID 17976673)
- [Arsenic co-treated with Zidovudine co-treated with IFNA1 protein] results in decreased expression of IL10 mRNA (PMID 23962110)
- [Arsenic co-treated with Zidovudine co-treated with IFNA1 protein] results in decreased expression of IL10 protein (PMID 23962110)
- [Arsenic co-treated with Zidovudine co-treated with IFNA1 protein] results in decreased expression of IL4 mRNA (PMID 23962110)
- [Arsenic co-treated with Zidovudine co-treated with IFNA1 protein] results in increased expression of IL2 mRNA (PMID 23962110)
- [Arsenic co-treated with Zidovudine co-treated with IFNG protein] results in increased expression of IL2 mRNA (PMID 23962110)
- [Coal results in increased abundance of Arsenic] which results in decreased expression of IFNG mRNA (PMID 28823652)
- [sodium arsenite results in increased abundance of Arsenic] which results in increased expression of IFNGR1 mRNA (PMID 39836092)
- [[sodium arsenite results in increased abundance of Arsenic] co-treated with [manganese chloride results in increased abundance of Manganese]] results in increased expression of IFNLR1 mRNA (PMID 39836092)
- [[sodium arsenite results in increased abundance of Arsenic] co-treated with [manganese chloride results in increased abundance of Manganese]] results in increased expression of IFRD1 mRNA (PMID 39836092)
- [sodium arsenite results in increased abundance of Arsenic] which results in increased expression of IFRD1 mRNA (PMID 39836092)
- [[sodium arsenite results in increased abundance of Arsenic] co-treated with [manganese chloride results in increased abundance of Manganese]] results in decreased expression of IFT122 mRNA (PMID 39836092)
- [sodium arsenite results in increased abundance of Arsenic] which results in decreased expression of IFT122 mRNA (PMID 39836092)
- [sodium arsenite results in increased abundance of Arsenic] which results in decreased expression of IFT140 mRNA (PMID 39836092)
- [[sodium arsenite results in increased abundance of Arsenic] co-treated with [manganese chloride results in increased abundance of Manganese]] results in decreased expression of IFT172 mRNA (PMID 39836092)
- [sodium arsenite results in increased abundance of Arsenic] which results in decreased expression of IFT172 mRNA (PMID 39836092)
- [[sodium arsenite results in increased abundance of Arsenic] co-treated with [manganese chloride results in increased abundance of Manganese]] results in increased expression of IFT57 mRNA (PMID 39836092)
- [sodium arsenite results in increased abundance of Arsenic] which results in increased expression of IFT57 mRNA (PMID 39836092)
- [sodium arsenite results in increased abundance of Arsenic] which results in decreased expression of IFT80 mRNA (PMID 39836092)
- [[sodium arsenite results in increased abundance of Arsenic] co-treated with [manganese chloride results in increased abundance of Manganese]] results in increased expression of IFTAP mRNA (PMID 39836092)
- [sodium arsenite results in increased abundance of Arsenic] which results in increased expression of IFTAP mRNA (PMID 39836092)
- [sodium arsenite results in increased abundance of Arsenic] which results in decreased expression of IGF1R mRNA (PMID 39836092)
- [[sodium arsenite results in increased abundance of Arsenic] co-treated with [manganese chloride results in increased abundance of Manganese]] results in decreased expression of IGF2 mRNA (PMID 39836092)
- [sodium arsenite results in increased abundance of Arsenic] which results in decreased expression of IGF2 mRNA (PMID 39836092)
- [sodium arsenate results in increased abundance of Arsenic] which results in increased expression of IGF2BP2 mRNA (PMID 32525701)
- IGF2R mRNA results in increased susceptibility to Arsenic (PMID 17976673)
- [Arsenic co-treated with Iron] results in decreased expression of IGFBP3 mRNA (PMID 31739468)
- [[sodium arsenite results in increased abundance of Arsenic] co-treated with [manganese chloride results in increased abundance of Manganese]] results in decreased expression of IGFBP3 mRNA (PMID 39836092)
- [sodium arsenite results in increased abundance of Arsenic] which results in decreased expression of IGFBP3 mRNA (PMID 39836092)
- [[sodium arsenite results in increased abundance of Arsenic] co-treated with [manganese chloride results in increased abundance of Manganese]] results in decreased expression of IGFBP4 mRNA (PMID 39836092)
- [sodium arsenite results in increased abundance of Arsenic] which results in decreased expression of IGFBP4 mRNA (PMID 39836092)
- [sodium arsenate results in increased abundance of Arsenic] which results in decreased expression of IGFBP5 mRNA (PMID 32525701)
- [[sodium arsenite results in increased abundance of Arsenic] co-treated with [manganese chloride results in increased abundance of Manganese]] results in decreased expression of IGFBP5 mRNA (PMID 39836092)
- [sodium arsenite results in increased abundance of Arsenic] which results in decreased expression of IGFBP5 mRNA (PMID 39836092)
- [[sodium arsenite results in increased abundance of Arsenic] co-treated with [manganese chloride results in increased abundance of Manganese]] results in decreased expression of IGFBP6 mRNA (PMID 39836092)
- [sodium arsenite results in increased abundance of Arsenic] which results in decreased expression of IGFBP6 mRNA (PMID 39836092)
- [sodium arsenate results in increased abundance of Arsenic] which results in increased expression of IGFBP7 mRNA (PMID 32525701)
- [sodium arsenate results in increased abundance of Arsenic] which results in decreased expression of IGFL2 mRNA (PMID 32525701)
- [sodium arsenate results in increased abundance of Arsenic] which results in decreased expression of IGFL3 mRNA (PMID 32525701)
- [sodium arsenite results in increased abundance of Arsenic] which results in increased expression of IKBIP mRNA (PMID 39836092)
- [[sodium arsenite results in increased abundance of Arsenic] co-treated with [manganese chloride results in increased abundance of Manganese]] results in increased expression of IKZF5 mRNA (PMID 39836092)
- [sodium arsenite results in increased abundance of Arsenic] which results in increased expression of IKZF5 mRNA (PMID 39836092)
- IL10 gene SNP affects the susceptibility to Arsenic (PMID 25759212)
- IL10 promoter polymorphism affects the susceptibility to Arsenic (PMID 21357384)
- [Arsenic co-treated with Fluorides] results in decreased expression of IL10RB mRNA (PMID 19962721)
- [Arsenic co-treated with Fluorides] results in increased expression of IL11 mRNA (PMID 19962721)
- [Arsenic co-treated with Fluorides] results in decreased expression of IL13RA2 mRNA (PMID 19962721)
- [sodium arsenate results in increased abundance of Arsenic] which results in increased expression of IL13RA2 mRNA (PMID 32525701)
- Arsenic results in decreased secretion of and results in decreased expression of IL17A protein (PMID 22617429)
- [Arsenic results in increased abundance of Cacodylic Acid] which affects the expression of IL17A mRNA (PMID 28793237)
- MIR425 inhibits the reaction [[sodium arsenite results in increased abundance of Arsenic] which results in increased expression of IL18 protein] (PMID 38056122)
- [sodium arsenite results in increased abundance of Arsenic] which results in increased expression of IL18 protein (PMID 38056122)
- [Arsenic co-treated with Fluorides] results in decreased expression of IL18R1 mRNA (PMID 19962721)
- [Arsenic results in increased abundance of Cacodylic Acid] which affects the expression of IL18RAP mRNA (PMID 28793237)
- [Palmitic Acid co-treated with Arsenic] results in increased expression of IL1A mRNA (PMID 33736254)
- [bafilomycin A1 co-treated with [sodium arsenite results in increased abundance of Arsenic]] results in increased expression of IL1B protein (PMID 32645460)
- MIR425 inhibits the reaction [[sodium arsenite results in increased abundance of Arsenic] which results in increased expression of IL1B protein] (PMID 38056122)
- [sodium arsenite results in increased abundance of Arsenic] which results in decreased expression of IL1B protein (PMID 32645460)
- [sodium arsenite results in increased abundance of Arsenic] which results in increased expression of IL1B mRNA (PMID 36989998, 38056122, 39836092)
- [sodium arsenite results in increased abundance of Arsenic] which results in increased expression of IL1B protein (PMID 38056122)
- [sodium arsenite results in increased abundance of Arsenic] which results in increased secretion of IL1B protein (PMID 38056122)
- [sodium arsenate results in increased abundance of Arsenic] which results in increased expression of IL1RL1 mRNA (PMID 32525701)
- [Coal results in increased abundance of Arsenic] which results in decreased expression of IL2 mRNA (PMID 28823652)
- [Coal results in increased abundance of Arsenic] which results in decreased expression of IL2 protein (PMID 31775542)
- [sodium arsenate results in increased abundance of Arsenic] which results in decreased expression of IL20RA mRNA (PMID 32525701)
- [sodium arsenate results in increased abundance of Arsenic] which results in decreased expression of IL22RA1 mRNA (PMID 32525701)
- [[sodium arsenite results in increased abundance of Arsenic] co-treated with [manganese chloride results in increased abundance of Manganese]] results in increased expression of IL27RA mRNA (PMID 39836092)
- [sodium arsenite results in increased abundance of Arsenic] which results in increased expression of IL27RA mRNA (PMID 39836092)
- [Arsenic co-treated with Fluorides] results in decreased expression of IL2RA mRNA (PMID 19962721)
- IL32 mRNA results in decreased susceptibility to Arsenic (PMID 17976673)
- [[sodium arsenite results in increased abundance of Arsenic] co-treated with [manganese chloride results in increased abundance of Manganese]] results in increased expression of IL32 mRNA (PMID 39836092)
- [sodium arsenate results in increased abundance of Arsenic] which results in decreased expression of IL36G mRNA (PMID 32525701)
- [sodium arsenate results in increased abundance of Arsenic] which results in decreased expression of IL36RN mRNA (PMID 32525701)
- [sodium arsenate results in increased abundance of Arsenic] which results in decreased expression of IL37 mRNA (PMID 32525701)
- [Coal results in increased abundance of Arsenic] which results in increased expression of IL6 protein (PMID 31775542)
- [Palmitic Acid co-treated with Arsenic] affects the expression of IL6 mRNA (PMID 33736254)
- [[sodium arsenite results in increased abundance of Arsenic] co-treated with [manganese chloride results in increased abundance of Manganese]] results in increased expression of IL7R mRNA (PMID 39836092)
- [sodium arsenite results in increased abundance of Arsenic] which results in increased expression of IL7R mRNA (PMID 39836092)
- [[sodium arsenite results in increased abundance of Arsenic] co-treated with [manganese chloride results in increased abundance of Manganese]] results in decreased expression of ILF2 mRNA (PMID 39836092)
- [sodium arsenite results in increased abundance of Arsenic] which results in decreased expression of ILF2 mRNA (PMID 39836092)
- [[sodium arsenite results in increased abundance of Arsenic] co-treated with [manganese chloride results in increased abundance of Manganese]] results in increased expression of IMMP1L mRNA (PMID 39836092)
- [sodium arsenite results in increased abundance of Arsenic] which results in increased expression of IMMP1L mRNA (PMID 39836092)
- [[sodium arsenite results in increased abundance of Arsenic] co-treated with [manganese chloride results in increased abundance of Manganese]] results in increased expression of IMP3 mRNA (PMID 39836092)
- [sodium arsenite results in increased abundance of Arsenic] which results in increased expression of IMP3 mRNA (PMID 39836092)
- [[sodium arsenite results in increased abundance of Arsenic] co-treated with [manganese chloride results in increased abundance of Manganese]] results in increased expression of IMP4 mRNA (PMID 39836092)
- [[sodium arsenite results in increased abundance of Arsenic] co-treated with [manganese chloride results in increased abundance of Manganese]] results in increased expression of IMPA1 mRNA (PMID 39836092)
- [sodium arsenite results in increased abundance of Arsenic] which results in increased expression of IMPA1 mRNA (PMID 39836092)
- [sodium arsenate results in increased abundance of Arsenic] which results in decreased expression of IMPA2 mRNA (PMID 32525701)
- [[sodium arsenite results in increased abundance of Arsenic] co-treated with [manganese chloride results in increased abundance of Manganese]] results in decreased expression of IMPA2 mRNA (PMID 39836092)
- [sodium arsenite results in increased abundance of Arsenic] which results in decreased expression of IMPA2 mRNA (PMID 39836092)
- [[sodium arsenite results in increased abundance of Arsenic] co-treated with [manganese chloride results in increased abundance of Manganese]] results in increased expression of IMPACT mRNA (PMID 39836092)
- [sodium arsenite results in increased abundance of Arsenic] which results in increased expression of IMPDH2 mRNA (PMID 39836092)
- [[sodium arsenite results in increased abundance of Arsenic] co-treated with [manganese chloride results in increased abundance of Manganese]] results in decreased expression of ING3 mRNA (PMID 39836092)
- [sodium arsenite results in increased abundance of Arsenic] which results in decreased expression of ING3 mRNA (PMID 39836092)
- [[sodium arsenite results in increased abundance of Arsenic] co-treated with [manganese chloride results in increased abundance of Manganese]] results in decreased expression of ING4 mRNA (PMID 39836092)
- [sodium arsenite results in increased abundance of Arsenic] which results in decreased expression of ING4 mRNA (PMID 39836092)
- [sodium arsenite results in increased abundance of Arsenic] which results in decreased expression of ING5 mRNA (PMID 39836092)
- [[sodium arsenite results in increased abundance of Arsenic] co-treated with [manganese chloride results in increased abundance of Manganese]] results in decreased expression of INHBB mRNA (PMID 39836092)
- [sodium arsenite results in increased abundance of Arsenic] which results in decreased expression of INHBB mRNA (PMID 39836092)
- [sodium arsenite results in increased abundance of Arsenic] which results in increased expression of INIP mRNA (PMID 39836092)
- [sodium arsenate results in increased abundance of Arsenic] which results in increased expression of INPP4B mRNA (PMID 32525701)
- INPP5A gene SNP affects the susceptibility to Arsenic (PMID 25759212)
- [[sodium arsenite results in increased abundance of Arsenic] co-treated with [manganese chloride results in increased abundance of Manganese]] results in decreased expression of INPPL1 mRNA (PMID 39836092)
- [sodium arsenite results in increased abundance of Arsenic] which results in decreased expression of INPPL1 mRNA (PMID 39836092)
- [[sodium arsenite results in increased abundance of Arsenic] co-treated with [manganese chloride results in increased abundance of Manganese]] results in decreased expression of INSIG1 mRNA (PMID 39836092)
- [sodium arsenite results in increased abundance of Arsenic] which results in decreased expression of INSIG1 mRNA (PMID 39836092)
- [sodium arsenite results in increased abundance of Arsenic] which results in decreased expression of INSIG2 mRNA (PMID 39836092)
- [Copper co-treated with [arsenic trichloride results in increased abundance of Arsenic]] results in increased expression of INSR mRNA (PMID 35809665)
- [Palmitic Acid co-treated with Arsenic] results in increased expression of INSR mRNA (PMID 33736254)
- [[sodium arsenite results in increased abundance of Arsenic] co-treated with [manganese chloride results in increased abundance of Manganese]] results in decreased expression of INSYN2B mRNA (PMID 39836092)
- [sodium arsenite results in increased abundance of Arsenic] which results in decreased expression of INSYN2B mRNA (PMID 39836092)
- [[sodium arsenite results in increased abundance of Arsenic] co-treated with [manganese chloride results in increased abundance of Manganese]] results in decreased expression of INTS1 mRNA (PMID 39836092)
- [sodium arsenite results in increased abundance of Arsenic] which results in decreased expression of INTS1 mRNA (PMID 39836092)
- [[sodium arsenite results in increased abundance of Arsenic] co-treated with [manganese chloride results in increased abundance of Manganese]] results in increased expression of INTS13 mRNA (PMID 39836092)
- [sodium arsenite results in increased abundance of Arsenic] which results in increased expression of INTS13 mRNA (PMID 39836092)
- [[sodium arsenite results in increased abundance of Arsenic] co-treated with [manganese chloride results in increased abundance of Manganese]] results in increased expression of INTS15 mRNA (PMID 39836092)
- [sodium arsenite results in increased abundance of Arsenic] which results in increased expression of INTS15 mRNA (PMID 39836092)
- [sodium arsenite results in increased abundance of Arsenic] which results in decreased expression of INTS3 mRNA (PMID 39836092)
- [sodium arsenite results in increased abundance of Arsenic] which results in increased expression of INTS6 mRNA (PMID 39836092)
- [sodium arsenite results in increased abundance of Arsenic] which results in decreased expression of INTS8 mRNA (PMID 39836092)
- [[sodium arsenite results in increased abundance of Arsenic] co-treated with [manganese chloride results in increased abundance of Manganese]] results in decreased expression of INVS mRNA (PMID 39836092)
- [sodium arsenite results in increased abundance of Arsenic] which results in decreased expression of INVS mRNA (PMID 39836092)
- [[sodium arsenite results in increased abundance of Arsenic] co-treated with [manganese chloride results in increased abundance of Manganese]] results in decreased expression of IP6K1 mRNA (PMID 39836092)
- [sodium arsenite results in increased abundance of Arsenic] which results in decreased expression of IP6K1 mRNA (PMID 39836092)
- [Arsenic co-treated with Iron] results in increased expression of IP6K2 mRNA (PMID 31739468)
- [sodium arsenite results in increased abundance of Arsenic] which results in decreased expression of IP6K2 mRNA (PMID 39836092)
- [[sodium arsenite results in increased abundance of Arsenic] co-treated with [manganese chloride results in increased abundance of Manganese]] results in decreased expression of IQCC mRNA (PMID 39836092)
- [sodium arsenite results in increased abundance of Arsenic] which results in decreased expression of IQCE mRNA (PMID 39836092)
- [[sodium arsenite results in increased abundance of Arsenic] co-treated with [manganese chloride results in increased abundance of Manganese]] results in decreased expression of IQCH mRNA (PMID 39836092)
- [sodium arsenate results in increased abundance of Arsenic] which results in decreased expression of IQCK mRNA (PMID 32525701)
- [[sodium arsenite results in increased abundance of Arsenic] co-treated with [manganese chloride results in increased abundance of Manganese]] results in decreased expression of IQCK mRNA (PMID 39836092)
- [sodium arsenite results in increased abundance of Arsenic] which results in decreased expression of IQCK mRNA (PMID 39836092)
- [[sodium arsenite results in increased abundance of Arsenic] co-treated with [manganese chloride results in increased abundance of Manganese]] results in decreased expression of IQGAP1 mRNA (PMID 39836092)
- [sodium arsenite results in increased abundance of Arsenic] which results in decreased expression of IQGAP1 mRNA (PMID 39836092)
- [[sodium arsenite results in increased abundance of Arsenic] co-treated with [manganese chloride results in increased abundance of Manganese]] results in decreased expression of IQGAP2 mRNA (PMID 39836092)
- [sodium arsenite results in increased abundance of Arsenic] which results in decreased expression of IQGAP2 mRNA (PMID 39836092)
- ferrostatin-1 inhibits the reaction [[sodium arsenite results in increased abundance of Arsenic] which results in increased expression of IREB2 protein] (PMID 37879473)
